Possible Homo sapiens genes, matched automatically to the figure's text: BCR, SPHK1, SPHK2, FAS, UGCG, BTK, MTOR, MYC, HDAC1, HDAC2

Caption: The schematic diagram summarizes the potential therapeutic targets of different lipid species and related pathways to treat inflammatory disease or B cell malignancy. Multiple studies have demonstrated promising immunomodulatory or therapeutic effects of small molecules targeting different layers of lipid metabolism in B cells. Combined treatment with FDA-approved small molecules and drugs for B cell malignancies such as imatinib, ibrutinib, dacinostat, CAL-101, and T-5224 can produce synergistic effects, enhancing therapeutic efficacy and offering a broader array of strategies for personalized treatment. All the figures were generated using biorender.com
Paper: Leveraging altered lipid metabolism in treating B cell malignancies. Jaewoong Lee, et al. Prog Lipid Res. 2024 Jul 17;95(NA). PMC11347096, F6
Pathway figure: Schematic diagram summarizes the potential therapeutic targets of different lipid species and related pathways to treat inflammatory disease or B cell malignancy
